urease alpha subunit (ureC, PA4868)

Organism: Pseudomonas aeruginosa PAO1
Location: Cytoplasmic
General function: urea catabolic process, nitrogen compound metabolic process
Specific function: urease activity, nickel cation binding, hydrolase activity, acting on carbon-nitrogen (but not peptide) bonds, hydrolase activity

Reactions:
urea + 2 H+ + H2O => 2 ammonium + CO2

Gene Ontology:
Component: urease complex
Function: urease activity; nickel cation binding; hydrolase activity, acting on carbon-nitrogen (but not peptide) bonds; hydrolase activity
Process: urea catabolic process; nitrogen compound metabolic process